RWDD2A
Organism: Homo sapiens
Identifier: Q9UIY3
Protein name: RWD domain-containing protein 2A

Regulation collected from pathway and interaction resources:
1. AR (Androgen receptor) regulates transcription of RWDD2A [HTRIdb; PMID 20610535]

Intercellular roles and location: intracellular